MNXR146163: Phosphatidylserine synthase cho

Reaction: Phosphatidylcholine + L-serine = Phosphatidylserine + choline
Mass and charge balanced.
Compounds:
- Phosphatidylcholine (MNXM726694; biggM:pchol_cho), C10H18NO8P*2, charge 0, SMILES [*]C(=O)OCC(COP(=O)([O-])OCC[N+](C)(C)C)OC([*])=O
- L-serine (MNXM737787; chebi:33384), C3H7NO3, charge 0, SMILES [NH3+][C@@H](CO)C(=O)[O-]
- Phosphatidylserine (MNXM732666; biggM:ps_cho), C8H11NO10P*2, charge -1, SMILES [*]C(=O)OCC(COP(=O)([O-])OC[C@H](N)C(=O)O)OC([*])=O
- choline (MNXM90; chebi:15354), C5H14NO, charge 1, SMILES C[N+](C)(C)CCO
EC numbers: 2.7.8

The same reaction in each source database:
- BiGG PSSA1_cho (Phosphatidylserine synthase cho): Choline C5H14NO + Phosphatidylserine = L-Serine + Phosphatidylcholine
